A KEGG ortholog group

Functional classification
* KEGG Orthology (KO) > Brite Hierarchies > Protein families: metabolism > Peptidases and inhibitors
* KEGG Orthology (KO) > Brite Hierarchies > Protein families: metabolism > Peptidoglycan biosynthesis and degradation proteins
* Peptidases and inhibitors > Cysteine peptidases > Family C60
* Peptidoglycan biosynthesis and degradation proteins > Peptidoglycan biosynthesis and degradation > Sortase

The ortholog described above: archaeosortase A
KEGG ortholog K24447
Symbol: artA
EC: 3.4.22.-

Cross-references
* COG: COG4083

References
* Abdul Halim MF et al. Haloferax volcanii archaeosortase is required for motility, mating, and C-terminal processing of the S-layer glycoprotein. Mol Microbiol 88:1164-75 (2013) PMID:23651326
